MAGED4B (Homo sapiens): relations recorded in Comparative Toxicogenomics Database
This database curates links between chemicals and genes. Its gene-to-gene pairs are inferred by rule, often only because both genes are linked to the same chemical, so the cited papers may not show a direct effect.

MAGED4B has its expression controlled by PPARG [PMID 16197558].
MAGED4B is affected by N(alpha)-methyl-L-tryptophan [PMID 31054353]; amiodarone [PMID 19774075]; bisphenol A [PMID 30903817]; butanal [PMID 26079696]; caffeine [PMID 35688186]; ciglitazone [PMID 16197558]; copper(II) sulfate [PMID 19549813]; dioxygen [PMID 26516004]; silicon dioxide [PMID 25895662]; valproic acid [PMID 29154799].